Organism: Homo sapiens
Source: CollecTRI2
Regulator class: candidate transcription cofactor
Content: signed links from curated resources and from text mining of abstracts (ExTRI2); counts in brackets are statements of an increase or a decrease

Activated targets (1):
- MYC (MYC proto-oncogene, bHLH transcription factor): ExTRI2 (2 up, 0 down); PMID 32411526

Regulator: M1AP (meiosis 1 associated protein)
